Possible Homo sapiens genes, matched automatically to the figure's text: CCL3, LRP6, LRP5, TNF, MMP1

Caption: Osteocyte role in MM bone disease. Bone destruction in MM rely up the exchange of soluble factors as well as the interactions between MM cells and OCLs and OBs. Osteocytes play a pivotal role in orchestrating this interplay. Cell-to cell interaction with MM cells, upregulates RANKL while downregulates OPG in osteoprogenitor cells, thus stimulating OCL survival. Under MM stimuli, osteocytes and OBs undergo apoptosis and autophagic cell death. In this scenario, osteocytes produce the pro-osteoclastogenic factors IL-11, CCL3, and MMP1 increasing OCL activity. The physical contact between MM cells and osteocytes induce the reciprocal activation of Notch pathway resulting in increased expression of RANKL, which stimulates OCL, and Scl, which suppress bone formation by osteocytes as well as MM cells growth and osteocyte apoptosis. TNF-α produced by MM cells exacerbated these effects. The effects of MM cells on osteocytic expression of Scl is controversial since some authors reported that osteocytes isolated from tumor-bearing mice expressed lower Scl than non-tumor bearing mice. Moreover, MM cells induce the expression of Scl in OBs via secretion of Dkk-1. See text for details.
Paper: Role of Osteocytes in Myeloma Bone Disease: Anti-sclerostin Antibody as New Therapeutic Strategy. Denise Toscani, et al. Front Immunol. 2018;9:2467. PMC6209728, Figure 2
Pathway figure: Osteocyte role in MM bone disease
